Glycine and Serine metabolism

Organism: Plasmodium falciparum 3D7
Source: Malaria Parasite Metabolic Pathways (MPMP)

Category: Biochemistry > Amino acid metabolism

Proteins in the map:
- 5-aminolevulinate synthase (EC 2.3.1.37): PF3D7_1246100 (delta-aminolevulinic acid synthetase)
- aminomethyltransferase (EC 2.1.2.10): PF3D7_1344000 (aminomethyltransferase, putative); PF3D7_1452200 (aminomethyltransferase, putative)
- dihydrolipoyl dehydrogenase (EC 1.8.1.4): PF3D7_0815900 (dihydrolipoyl dehydrogenase, apicoplast); PF3D7_1232200 (dihydrolipoyl dehydrogenase, mitochondrial)
- Glycine-tRNA ligase (EC 6.1.1.14): PF3D7_1420400 (glycine--tRNA ligase)
- Serine hydroxymethyltransferase (EC 2.1.2.1): PF3D7_1235600 (serine hydroxymethyltransferase)
- Serine-tRNA ligase (EC 6.1.1.11): PF3D7_0717700 (serine--tRNA ligase, putative); PF3D7_1216000 (serine--tRNA ligase, putative)
